C5x-C8y:*-*:C2x+C2x+O5x-C8x+C8x+O1a; C5x-C8y:O5x+*-*+N2b:C2x+C2x-C8x+C8x
KEGG reaction class RC02677 (atom-type changes at the reaction centre, the different atoms and the matched atoms)

Substrate-product pairs
p-Benzoquinone / 4-Nitrophenol

Reactions
p-Benzoquinone + Nitrite + NADP+ + H2O <=> 4-Nitrophenol + Oxygen + NADPH + H+ (R05258)

Pathways
Aminobenzoate degradation (rn00627)
Microbial metabolism in diverse environments (rn01120)

Orthologs
4-nitrocatechol/4-nitrophenol 4-monooxygenase [EC:1.14.13.166 1.14.13.167] (K21725)
